Organism: Homo sapiens
Source: DisGeNet, disease

Members (28):
BHMT, CCL2, CECR2, CSF2, CYP1A2, FOLR1, FOLR2, FUZ, GHRL, GLI3, GRHL3, IFNG, INS, MTHFD1, MTHFR, NAT2, NPY1R, PAX3, PRSS8, PYY, RRM1, SKI, SPINT2, TBXT, VANGL1, VANGL2, ZIC2, ZIC5

Category: Neurenteric Cyst